RFX gene regulatory complex
Organism: Homo sapiens
Complex Portal accession: CPX-6461
Also called: Regulatory factor X complex
Assembly: Heterotetramer

Regulates the transcription of major histocompatibility complex class II (MHC II) molecules, nucleating the assembly of cell-specific multi-protein complexes on the MHC II promoters. Specifically recognizes and binds to the X-box regulatory element present at the enhancer region of MHC II genes.

Properties: The N-terminus of RFX5 consists of a long central helix flanked by two shorter helices. The central helices of the two RFX5 molecules form an anti-parallel coiled coil, and the flanking helices pack at the ends of the long helices in a perpendicular arrangement .The C-terminus of RFXAP consists of two alpha-helices that form a V-shaped structure that packs between the RFX5 dimeric central helices. Three hydrophobic pockets formed by the ankyrin domains of RFXANK are occupied by Met-172, Leu-175, and Leu-178 of RFX5. Complex formation is required for DNA binding.

Gene Ontology: DNA-binding transcription activator activity, RNA polymerase II-specific (GO:0001228); RNA polymerase II cis-regulatory region sequence-specific DNA binding (GO:0000978); positive regulation of transcription by RNA polymerase II (GO:0045944); RNA polymerase II transcription regulator complex (GO:0090575); positive regulation of MHC class II biosynthetic process (GO:0045348); nucleus (GO:0005634); DNA binding (GO:0003677)

Components:
- RFXAP (Regulatory factor X-associated protein, UniProt O00287), 1 copy
- RFXANK (DNA-binding protein RFXANK, UniProt O14593), 1 copy
- RFX5 (DNA-binding protein RFX5, UniProt P48382), 3 copies

Disease: Immunodeficiency by defective expression of HLA class 2 (Bare lymphocyte syndrome 2) (BLS2) [Orphanet:572]: a rare primary genetic immunodeficiency disorder characterized by partial or complete absence of human leukocyte antigen class 2 expression resulting in severe defect in both cellular and humoral immune response to antigens. The disorder presents clinically as marked susceptibility to infections, severe malabsorption and failure to thrive and is often fatal in early childhood.
PDB structures: 3V30, 2kw3
Evidence: physical interaction evidence used in manual assertion (ECO:0000353); intact:EBI-26652504
References: PMID 20732328